MNXR156861: EX isocap

Reaction: Isocaproate [side 1] = Isocaproate [side 2]
Mass and charge balanced. Transport between compartments.
Compounds:
- Isocaproate (MNXM1093241; biggM:isocap)

The same reaction in each source database:
- BiGG EX_isocap_e (EX isocap): Isocaproate [model boundary] = Isocaproate [extracellular]
- BiGG ICAPt: Isocaproate [extracellular] = Isocaproate [cytosol]
